hexokinase (type I) (EC 2.7.1.1): catalytic mechanism

Hexokinase catalyses the first step of glycolysis, the phosphorylation of glucose by ATP to produce glucose 6-phosphate (G6P). There are four isozymes of hexokinase in vertebrates where in brain tissue and the red blood cell, type I hexokinase regulates glucose metabolism. As well as phosphorylating glucose, it's substrates also include mannose and fructose. Yeast Hexokinase is smaller than their vertebrate counterparts but also have isozymes (3). Yeast hexokinase PII has significant structural identity to the mammalian form of the enzyme and also shares the same catalytic residues, therefore thought to have a similar mechanism.
Reference protein: Hexokinase-1, HK1 (P19367) of Homo sapiens (Human)
Reaction: hydroxy group (CHEBI:43176) + ATP(4-) (CHEBI:30616) => phosphate group(2-) (CHEBI:68546) + ADP(3-) (CHEBI:456216) + hydron (CHEBI:15378)

Catalytic residues:
- Arg539 (Arg539 in PDB 1dgk chain N, CATH 3.30.420.40): electrostatic stabiliser, polar interaction
- Ser603 (Ser603 in PDB 1dgk chain N, CATH 3.30.420.40): electrostatic stabiliser, polar interaction
- Asp657 (Asp657 in PDB 1dgk chain N, CATH 3.30.420.40): proton acceptor, proton donor

Mechanism proposal 1 (rating 2 of 3): The 6-hydroxyl group of Glucose is 3A from the gamma-phosphorus atom and oriented for an in-line displacement reaction. Asp657 is a catalytic base. It abstracts a proton from the 6-hydroxyl group, activating the oxygen which then attacks the gamma-phosphorous. This leads to lysis of the phosphodiester bond forming G6P and ADP. The transition state is stabilised by hydrogen bonding of Ser603 to glucose. Arg539 and the magnesium ion stabilise the developing negative charge on the transition state in the reacton. Asp532, Arg539 and Asp657 all position the magnesium ion via water molecules. In a recent crystal structure, it is suggested that the pKa of Asp657 is too low to abstract a proton, and that proton transfer is seen to transfer at a later stage on phosphate bond formation with the hydroxyl. However, this is still difficult to show as a different mechanism to the original proposal.
Step 1. Asp657 deprotonates the 6'OH on the sugar, activating it for nucleophilic attack on the gamma phosphate.
Step 2. Deprotonation of Asp657 to regenerate active site.
Chemical components: inferred reaction step, overall product formed, bimolecular nucleophilic substitution, proton transfer, overall reactant used, native state of enzyme regenerated
References: Glucose Binding Isotope Effects in the Ternary Complex of Brain Hexokinase Demonstrate Partial Relief of Ground-State Destabilization (PMID:12696861); Crystal structures of mutant monomeric hexokinase I reveal multiple ADP binding sites and conformational changes relevant to allosteric regulation (PMID:10686099); Crystal structures of an ATP-dependent hexokinase with broad substrate specificity from the hyperthermophilic archaeon Sulfolobus tokodaii. (PMID:17229727); The role of the putative catalytic base in the phosphoryl transfer reaction in a protein kinase: first-principles calculations. (PMID:12914447); Glucose phosphorylation. Site-directed mutations which impair the catalytic function of hexokinase. (PMID:2005085); The High Resolution Crystal Structure of Yeast Hexokinase PII with the Correct Primary Sequence Provides New Insights into Its Mechanism of Action (PMID:10749890)
